Il2rg (MGI:MGI:96551)
GO-CAM causal activity model. Organism: Mus musculus.

Annotated activities:
- Il2rg has interleukin-2 binding; input Il2 [physical interaction: PMID 8262055]
- Il2rg acts causally upstream of or within positive regulation of T cell differentiation in thymus (occurs in thymus) [mutant phenotype: PMID 9916699]
- Il2rg acts causally upstream of or within positive regulation of B cell differentiation (occurs in spleen) [mutant phenotype: PMID 9252128]
- Il2rg acts causally upstream of or within positive regulation of gene expression (input Trbv13-2) [mutant phenotype: PMID 18958875]
- Il2rg acts causally upstream of or within regulation of gene expression (occurs in thymus; occurs in T cell; input Bcl2) [mutant phenotype: PMID 9916699]
- Il2rg acts causally upstream of or within positive regulation of lymphocyte differentiation [mutant phenotype: PMID 23918385]
- Il2rg acts causally upstream of or within positive regulation of CD4-positive, CD25-positive, alpha-beta regulatory T cell differentiation [mutant phenotype: PMID 16227984]
Other statements:
- Il2rg (located in external side of plasma membrane (part of fibroblast)) [direct assay: PMID 8262055]